Candidate Homo sapiens genes, from OCR of the figure and alias matching: HIPK2, ATR, ATM, CHEK2, EP300, TOPBP1, CDK2, CCND2, CDK4, E2F1
Candidate Mus musculus genes, from OCR of the figure and alias matching: Hipk2, Atr, Atm, Chek2, Ep300, Topbp1, Cdk2, Ccnd2, Cdk4, E2f1

Caption: p53 signaling in the TRIM59 network. The pathway with upregulated or downregulated components has been extracted using Ingenuity Pathway Analysis (IPA), and the activation or inhibition of mutual relationships between the components was predicted by IPA algorithms.
Paper: Hypermethylation of TRIM59 and KLF14 Influences Cell Death Signaling in Familial Alzheimer's Disease. Michalina Wezyk, et al. Oxid Med Cell Longev. 2018;2018:6918797. PMC5904768, F5
Pathway figure: p53 signaling in the TRIM59 network
